Reaction: (9R,10S)-9(10)-EpOME (MNXM1108384) [side 1] + H(+) (MNXM1) [side 2] + ADP (MNXM40333) [side 2] + phosphate (MNXM9) [side 2] = (9R,10S)-9(10)-EpOME (MNXM1108384) [side 2] + ATP (MNXM3) [side 2] + H2O (WATER) [side 2]
Mass and charge balanced. Transport between compartments.
Compounds:
- (9R,10S)-9(10)-EpOME (MNXM1108384; chebi:86022), C18H32O3, charge 0, SMILES CCCCC/C=C\C[C@@H]1O[C@@H]1CCCCCCCC(=O)O
- H(+) (MNXM1; mnx:PROTON), H, charge 1, SMILES [H+]
- ADP (MNXM40333; chebi:456216), C10H12N5O10P2, charge -3, SMILES NC1=NC=NC2=C1N=CN2[C@@H]1O[C@H](COP(=O)([O-])OP(=O)([O-])[O-])[C@@H](O)[C@H]1O
- phosphate (MNXM9; chebi:43474), HO4P, charge -2, SMILES [H]OP(=O)([O-])[O-]
- ATP (MNXM3; chebi:30616), C10H12N5O13P3, charge -4, SMILES NC1=NC=NC2=C1N=CN2[C@@H]1O[C@H](COP(=O)([O-])OP(=O)([O-])OP(=O)([O-])[O-])[C@@H](O)[C@H]1O
- H2O (WATER; mnx:WATER), H2O, charge 0, SMILES [H]O[H]

The same reaction in each source database:
- BiGG: ADP C10H12N5O10P2 [cytosol] + H+ [cytosol] + Phosphate [cytosol] + 9(10)-EpOME [extracellular] = ATP C10H12N5O13P3 [cytosol] + H2O H2O [cytosol] + 9(10)-EpOME [cytosol]
- VMH: Water [cytosol] + ATP [cytosol] + 9(10)-EpOME [cytosol] => h [cytosol] + ADP [cytosol] + hydrogenphosphate [cytosol] + 9(10)-EpOME [extracellular]

Names: Transport of 9 (10)-Epome, Active Transport

Source identifiers: BiGG C14825ATP, VMH C14825ATP
MetaNetX MNXR154995
